PIERCE1 (Homo sapiens): relations recorded in Comparative Toxicogenomics Database
This database curates links between chemicals and genes. Its gene-to-gene pairs are inferred by rule, often only because both genes are linked to the same chemical, so the cited papers may not show a direct effect.

PIERCE1 has its expression controlled by IFNA1 [PMID 20370541]; IFNA13 [PMID 20370541]; NOG [PMID 27188386].
PIERCE1 is affected by 17alpha-ethynylestradiol [PMID 18936297]; 2-palmitoylglycerol [PMID 37199045]; bis(2-ethylhexyl) phthalate [PMID 28412506]; cadmium dichloride [PMID 21457566]; carbamazepine [PMID 25979313]; cisplatin [PMID 27392435]; copper(II) sulfate [PMID 19549813]; cyclosporin A [PMID 25562108]; dorsomorphin [PMID 27188386]; doxorubicin [PMID 29803840]; leflunomide [PMID 28988120]; methyl methanesulfonate [PMID 23649840]; phenylmercury acetate [PMID 26272509, 27188386]; sunitinib [PMID 31533062]; tunicamycin [PMID 29453283]; urethane [PMID 28818685]; valproic acid [PMID 23179753, 25979313, 27188386, 28001369, 29154799]; zidovudine [PMID 20370541].